Type I interferon in the treatment of COVID‐19
The role of type I interferon in the treatment of COVID‐19. Fatemeh Sodeifian, et al. J Med Virol. 2022 Jan;94(1):63-81. PMC8662121, F2

Interferon signaling pathway. IFN, interferon; IRF, IFN regulatory factor; IFNAR, interferon‐alpha receptor; ISRE, IFN‐stimulated response elements; JAK, Janus activated kinase; TYK, tyrosine kinase

Text mining of the figure suggests these Homo sapiens genes: IFNAR1, IRF9, IFNAR2, STAT2, STAT1, TYK2, JAK1
